# Estriol tripropionate (JAN)
KEGG drug D01986
Also called: Estriol (TN)

## Properties
- Formula: C27H36O6
- Exact mass: 456.2512
- Mol weight: 456.57

## Efficacy
- Menstruation disorder agent, Estrogen receptor agonist

## Targets
- NR3A (ESR)

## Pathways of the targets
- Estrogen signaling pathway (hsa04915)

## Class
- Hormonal agent
- DG01986  Estrogen
- DG01584  Estrogen receptor agonist

## Classification
- Anatomical Therapeutic Chemical (ATC) classification > G GENITO URINARY SYSTEM AND SEX HORMONES > G03 SEX HORMONES AND MODULATORS OF THE GENITAL SYSTEM > G03C ESTROGENS > G03CA Natural and semisynthetic estrogens, plain > G03CA04 Estriol
- Anatomical Therapeutic Chemical (ATC) classification > G GENITO URINARY SYSTEM AND SEX HORMONES > G03 SEX HORMONES AND MODULATORS OF THE GENITAL SYSTEM > G03C ESTROGENS > G03CC Estrogens, combinations with other drugs > G03CC06 Estriol
- Drug groups > Hormonal agent > DG01986  Estrogen > DG00463  Estriol
- Drug groups > Hormonal agent > DG01584  Estrogen receptor agonist > DG00463  Estriol
- Target-based classification of drugs > Nuclear receptors > Estrogen like receptors > Estrogen receptor > NR3A (ESR)

## Comment
- Estrogen
- ATC code: G03CA04 G03CC06
- Chemical structure group: DG00463
- Product (DG00463): D00185<JP>

## Cross-references
- CAS: 2236-31-9
- PubChem: 7849048
- ChEBI: 188607
- LigandBox: D01986
- NIKKAJI: J21.490F
